Pathway: phospholipid metabolism
Organism: Shewanella baltica (strain OS155 / ATCC BAA-1091)

Class: Lipid metabolism

Member: Phosphate acyltransferase, gene plsX (Sbal_1716), UniProt A3D3B2, EC 2.3.1.274
  a fatty acyl-[ACP] + phosphate = an acyl phosphate + holo-[ACP] [RHEA:42292]
  Location: Cytoplasm
  Function: Catalyzes the reversible formation of acyl-phosphate (acyl-PO(4)) from acyl-[acyl-carrier-protein] (acyl-ACP). This enzyme utilizes acyl-ACP as fatty acyl donor, but not acyl-CoA.
  Evidence for the pathway: by sequence model
Member: Glycerol-3-phosphate acyltransferase, gene plsY (Sbal_1149), UniProt A3D1Q5, EC 2.3.1.275
  an acyl phosphate + sn-glycerol 3-phosphate = a 1-acyl-sn-glycero-3-phosphate + phosphate [RHEA:34075]
  Location: Cell inner membrane; Multi-pass membrane protein
  Function: Catalyzes the transfer of an acyl group from acyl-phosphate (acyl-PO(4)) to glycerol-3-phosphate (G3P) to form lysophosphatidic acid (LPA). This enzyme utilizes acyl-phosphate as fatty acyl donor, but not acyl-CoA or acyl-ACP.
  Evidence for the pathway: by sequence model
